References for The TrtraBenzylPhosphonium Mitochondrial-targeting Artificial Anion Channel (TBP-AAC) Family (TC 1.D.336)

Gou, F., X. Huangfu, Q. Wang, Z. Yang, X. Yuan, W. Chang, J. Shen, W.X. Zhang, and H. Zeng. (2025). Dual-Function Tetrabenzylphosphonium Groups as Mitochondria-Targeting Artificial Anion Channels. Angew Chem Int Ed Engl 64: e202511936. 40626905